CD300LB: innate immunity interactions
Curated in InnateDB. Organism: Homo sapiens.

CD300LB interacts with FYN (physical association; FYN as enzyme, CD300LB as enzyme target). enzymatic study, PMID 16920917
CD300LB interacts with GRB2 (physical association). protein tri hybrid, PMID 16920917
CD300LB interacts with GRB2 (physical association; GRB2 dna). anti bait coimmunoprecipitation, PMID 16920917
TYROBP interacts with CD300LB (physical association). anti tag coimmunoprecipitation, fibroblast, kidney, PMID 16920917
TYROBP interacts with CD300LB (physical association; TYROBP dna). anti tag coimmunoprecipitation, PMID 16920917